Kinetic measurements of one enzymatic reaction
Escherichia coli: dihydropyrimidine dehydrogenase (NAD+) (EC 1.3.1.1), preT (P76440), preA (P25889). Source: Escherichia coli dihydropyrimidine dehydrogenase is a novel NAD-dependent heterotetramer essential for the production of 5,6-dihydrouracil (PMID 21169495).
  - reverse direction; pH 6, 30 °C; Km(Uracil) 3.8e-05 M, kcat 0.64 s^-1, Vmax 7.167e-06 mol s^-1 g^-1, kcat/Km(Uracil) 1.7e+04 M^-1 s^-1, concentration(NADH) 0.00015 M
  - forward direction; pH 11, 30 °C; Vmax 7.333e-06 mol s^-1 g^-1, concentration(NAD+) 0.0001 M, kcat/Km(5,6-Dihydrouracil) 4100 M^-1 s^-1, Km(5,6-Dihydrouracil) 0.00016 M, kcat 0.65 s^-1
Rattus norvegicus: dihydropyrimidine dehydrogenase (NAD+) (EC 1.3.1.1).
  - reverse direction; rate law Michaelis-Menten; pH 7.4, 37 °C; Vmax 1.486e-07 mol s^-1 g^-1, Km(Uracil) 8.5e-05 M, concentration(NADH) 0.0001667 M, concentration(Uracil) 0 to 0.0001333 M
  - reverse direction; rate law Michaelis-Menten; pH 7.4, 37 °C; concentration(NADH) 0 to 0.0001667 M, Km(NADH) 0.000103 M, concentration(Uracil) 0.0001333 M, Vmax 1.486e-07 mol s^-1 g^-1

Reaction: NAD+ + 5,6-Dihydrouracil <-> NADH + H+ + Uracil (SABIO-RK)